Transport systems of one family in the Transporter Classification Database (Holins).

Holin (114 aas) (Henrich et al. 1995).
  Example: Holin of Lactobacillus gasseri phage Adh [Firmicute viruses]
  Protein: Q38316 - HOL - Lactobacillus bacteriophage phi adh - 1 TMS - Secreted
  PMIDs: 8472961, 7836307, 10452953

Holin
  Example: Holin of Lactobacillus crispatus [Firmicutes]
  Protein: D0DHF2 - Holin - Lactobacillus crispatus MV-3A-US - 1 TMS

Putative holin
  Example: Putative holin of Lachnospireceae bacterium [Firmicutes]
  Protein: E5VIZ3 - Putative uncharacterized protein - Lachnospiraceae bacterium 5_1_63FAA

Holin of the LL-H family
  Example: Holin of Lactobacillus iners [Firmicutes]
  Protein: F0GQB6 - Putative uncharacterized protein - Lactobacillus iners UPII 60-B - 1 TMS

Uncharacterized protein (133 aas)
  Example: Uncharacterized protein of Lactobacillus hominis [Firmicutes]
  Protein: I7KH20 - Uncharacterized protein - Lactobacillus hominis CRBIP 24.179 - 1 TMS

Putative holin of Lactobacillus phage Lv-1
  Example: Putative holin of Lactobacillus phage Lv-1 [Firmicute viruses]
  Protein: B8R664 - Putative uncharacterized protein - Lactobacillus phage Lv-1 - 1 TMS

Putative holin of 133 aas
  Example: Putative holin of Lactobacillus sp. [Firmicutes]
  Protein: N2AT79 - Uncharacterized protein - Lactobacillus sp. ASF360 - 1 TMS

Putative holin of 137 aas
  Example: Putative holin of Lactobacillus amylovorus [Firmicutes]
  Protein: E4SIZ4 - Putative uncharacterized protein - Lactobacillus amylovorus (strain GRL 1112) - 1 TMS

Putative holin of the LL-H family (124 aas).
  Example: Putative holin of Lactobacillus iners [Firmictues]
  Protein: E3BVZ9 - Phage holin, LL-H family - Lactobacillus iners LEAF 2052A-d - 1 TMS

Putative holin of the LL-H family (134 aas)
  Example: Putative holin of Lactobacillus fermentum [Firmicutes]
  Protein: D0DVV1 - Putative phage holin, LL-H family - Lactobacillus fermentum 28-3-CHN

Name of this entry: The φAdh Holin (φAdh Holin) Family (TC 1.E.12).